NSA2: innate immunity interactions
Curated in InnateDB. Organism: Homo sapiens.

- RNF2 interacts with NSA2 (physical association). coimmunoprecipitation, epithelial cell, prostate gland, PMID 24457600; affinity chromatography technology, PMID 24457600
- ZC3H3 interacts with NSA2 (physical association). anti bait coimmunoprecipitation, epithelial cell, embryonic kidney cell line, PMID 26186194